Soyasapogenol B
KEGG compound C08980
Also called: 24-Hydroxysophoradiol

Properties
Formula: C30H50O3
Exact mass: 458.3760
Mol weight: 458.72

Reactions
Soyasapogenol B <=> Soyasaponin I (R06500)
beta-Amyrin + Oxygen <=> Soyasapogenol B (R06501)
Sophoradiol + [Reduced NADPH---hemoprotein reductase] + Oxygen <=> Soyasapogenol B + [Oxidized NADPH---hemoprotein reductase] + H2O (R09605, EC 1.14.14.134)
UDP-glucuronate + Soyasapogenol B <=> UDP + Soyasapogenol B 3-O-D-glucuronide (R09636, EC 2.4.1.262)

Classification
Phytochemical compounds > Terpenoids > Triterpenoids (C30) > Dammarenes

Cross-references
CAS: 595-15-3
PubChem: 11172
ChEBI: 9209
KNApSAcK: C00000256
J-GLOBAL: J16.224H
